Triflumizole
KEGG compound C18493

## Properties
  Formula: C15H15ClF3N3O
  Exact mass: 345.0856
  Mol weight: 345.7473

## Classification
  Pesticides > Pesticides > Fungicides > Conazole fungicides

## Cross-references
  CAS: 68694-11-1
  PubChem: 124489167
  ChEBI: 81784
